A KEGG ortholog group

Reactions catalysed
* Bacterioruberin <=> Monoanhydrobacterioruberin + H2O (R12711)
* Monoanhydrobacterioruberin <=> Bisanhydrobacterioruberin + H2O (R12712)

Pathways
* Carotenoid biosynthesis (map00906)
* Metabolic pathways (map01100)
* Biosynthesis of secondary metabolites (map01110)

Modules
* Bacterioruberin biosynthesis, archaea, lycopene => bacterioruberin (M01041)

Functional classification
* Enzymes > 4. Lyases > 4.2  Carbon-oxygen lyases > 4.2.1  Hydro-lyases > 4.2.1.161  this ortholog

The ortholog described above: bisanhydrobacterioruberin hydratase
KEGG ortholog K08977
Symbol: cruF
EC: 4.2.1.161

References
* Yang Y et al. Complete biosynthetic pathway of the C50 carotenoid bacterioruberin from lycopene in the extremely halophilic archaeon Haloarcula japonica. J Bacteriol 197:1614-23 (2015) PMID:25712483
